EC 2.1.2.13: UDP-4-amino-4-deoxy-L-arabinose formyltransferase

Other names: ArnAFT; UDP-L-Ara4N formyltransferase
Class: Transferases (EC 2.-.-.-) > Transferring one-carbon groups (EC 2.1.-.-) > Hydroxymethyl-, formyl- and related transferases (EC 2.1.2.-)
Reaction catalysed:
- UDP-4-amino-4-deoxy-beta-L-arabinose + (6R)-10-formyltetrahydrofolate = UDP-4-deoxy-4-formamido-beta-L-arabinose + (6S)-5,6,7,8-tetrahydrofolate + H(+)
Rhea reactions: UDP-4-amino-4-deoxy-beta-L-arabinose + (6R)-10-formyltetrahydrofolate = UDP-4-deoxy-4-formamido-beta-L-arabinose + (6S)-5,6,7,8-tetrahydrofolate + H(+) (RHEA:24706)
Comments:
- The activity is part of a bifunctional enzyme also performing the reaction of EC 1.1.1.305.
- Formerly EC 2.1.2.n1.
Pathways recorded on its proteins:
- Nucleotide-sugar biosynthesis; UDP-4-deoxy-4-formamido-beta-L-arabinose biosynthesis; UDP-4-deoxy-4-formamido-beta-L-arabinose from UDP-alpha-D-glucuronate (150)
- Bacterial outer membrane biogenesis; lipopolysaccharide biosynthesis (75)

Swiss-Prot proteins (75 in 75 organisms):
- Aeromonas hydrophila subsp. hydrophila (strain ATCC 7966 / DSM 30187 / BCRC 13018 / CCUG 14551 / JCM 1027 / KCTC 2358 / NCIMB 9240 / NCTC 8049): arnA (A0KGY6)
- Aeromonas salmonicida (strain A449): arnA (A4SQW9)
- Enterobacter sp. (strain 638): arnA (A4WAM3)
- Erwinia tasmaniensis (strain DSM 17950 / CFBP 7177 / CIP 109463 / NCPPB 4357 / Et1/99): arnA (B2VBI9)
- Escherichia coli (strain 55989 / EAEC): arnA (B7LAS0)
- Escherichia coli (strain ATCC 8739 / DSM 1576 / NBRC 3972 / NCIMB 8545 / WDCM 00012 / Crooks): arnA (B1IXT2)
- Escherichia coli (strain K12 / DH10B): arnA (B1X8W8)
- Escherichia coli (strain K12 / MC4100 / BW2952): arnA (C4ZU97)
- Escherichia coli (strain K12): arnA (P77398)
- Escherichia coli (strain SE11): arnA (B6I7J8)
- Escherichia coli (strain SMS-3-5 / SECEC): arnA (B1LLK9)
- Escherichia coli (strain UTI89 / UPEC): arnA (Q1R9G0)
- Escherichia coli O127:H6 (strain E2348/69 / EPEC): arnA (B7UFR7)
- Escherichia coli O139:H28 (strain E24377A / ETEC): arnA (A7ZP73)
- Escherichia coli O157:H7: arnA (Q8XDZ3)
- Escherichia coli O157:H7 (strain EC4115 / EHEC): arnA (B5YXP8)
- Escherichia coli O17:K52:H18 (strain UMN026 / ExPEC): arnA (B7N5M0)
- Escherichia coli O1:K1 / APEC: arnA (A1ADA7)
- Escherichia coli O45:K1 (strain S88 / ExPEC): arnA (B7MG22)
- Escherichia coli O6:H1 (strain CFT073 / ATCC 700928 / UPEC): arnA (Q8FFM1)
- Escherichia coli O6:K15:H31 (strain 536 / UPEC): arnA (Q0TFI7)
- Escherichia coli O7:K1 (strain IAI39 / ExPEC): arnA (B7NNT4)
- Escherichia coli O8 (strain IAI1): arnA (B7M5T7)
- Escherichia coli O81 (strain ED1a): arnA (B7MXT6)
- Escherichia coli O9:H4 (strain HS): arnA (A8A2C2)
- Escherichia fergusonii (strain ATCC 35469 / DSM 13698 / CCUG 18766 / IAM 14443 / JCM 21226 / LMG 7866 / NBRC 102419 / NCTC 12128 / CDC 0568-73): arnA (B7LM76)
- Klebsiella pneumoniae subsp. pneumoniae (strain ATCC 700721 / MGH 78578): arnA (A6TF98)
- Klebsiella variicola (strain 342) (Klebsiella pneumoniae): arnA (B5XTK9)
- Pectobacterium atrosepticum (strain SCRI 1043 / ATCC BAA-672) (Erwinia carotovora subsp. atroseptica): arnA (Q6D2F1)
- Pectobacterium carotovorum subsp. carotovorum (strain PC1): arnA (C6DAW5)
- Photorhabdus laumondii subsp. laumondii (strain DSM 15139 / CIP 105565 / TT01) (Photorhabdus luminescens subsp. laumondii): arnA (Q7N3Q7)
- Proteus mirabilis (strain HI4320): arnA (B4ETL7)
- Pseudomonas aeruginosa (strain ATCC 15692 / DSM 22644 / CIP 104116 / JCM 14847 / LMG 12228 / 1C / PRS 101 / PAO1): arnA (Q9HY63)
- Pseudomonas aeruginosa (strain LESB58): arnA (B7VBN2)
- Pseudomonas aeruginosa (strain UCBPP-PA14): arnA (Q02R25)
- Pseudomonas fluorescens (strain ATCC BAA-477 / NRRL B-23932 / Pf-5): arnA (Q4KC82)
- Pseudomonas fluorescens (strain Pf0-1): arnA (Q3KCC1)
- Pseudomonas fluorescens (strain SBW25): arnA (C3KAD2)
- Pseudomonas paraeruginosa (strain DSM 24068 / PA7) (Pseudomonas aeruginosa (strain PA7)): arnA (A6V1P0)
- Pseudomonas savastanoi pv. phaseolicola (strain 1448A / Race 6) (Pseudomonas syringae pv. phaseolicola (strain 1448A / Race 6)): arnA (Q48HZ1)
- Pseudomonas syringae pv. syringae (strain B728a): arnA (Q4ZSZ2)
- Salmonella agona (strain SL483): arnA (B5EZH8)
- Salmonella choleraesuis (strain SC-B67): arnA (P0C0R6)
- Salmonella dublin (strain CT_02021853): arnA (B5FNT9)
- Salmonella enteritidis PT4 (strain P125109): arnA (B5R272)
- Salmonella gallinarum (strain 287/91 / NCTC 13346): arnA (B5RCC4)
- Salmonella heidelberg (strain SL476): arnA (B4TBG6)
- Salmonella newport (strain SL254): arnA (B4SYX1)
- Salmonella paratyphi A (strain AKU_12601): arnA (B5BCP6)
- Salmonella paratyphi A (strain ATCC 9150 / SARB42): arnA (Q5PNA6)
- Salmonella paratyphi B (strain ATCC BAA-1250 / SPB7): arnA (A9N5B2)
- Salmonella paratyphi C (strain RKS4594): arnA (C0Q069)
- Salmonella schwarzengrund (strain CVM19633): arnA (B4TPI2)
- Salmonella typhi: arnA (Q8Z540)
- Salmonella typhimurium (strain LT2 / SGSC1412 / ATCC 700720): arnA (O52325)
- Serratia proteamaculans (strain 568): arnA (A8GDR7)
- Shewanella sediminis (strain HAW-EB3): arnA (A8FRR2)
- Shigella boydii serotype 18 (strain CDC 3083-94 / BS512): arnA (B2TW38)
- Shigella boydii serotype 4 (strain Sb227): arnA (Q31YK2)
- Shigella dysenteriae serotype 1 (strain Sd197): arnA (Q32DT3)
- Shigella flexneri: arnA (Q83QT8)
- Shigella flexneri serotype 5b (strain 8401): arnA (Q0T2M8)
- Shigella sonnei (strain Ss046): arnA (Q3YZV1)
- Sodalis glossinidius (strain morsitans): arnA (Q2NRV7)
- Wigglesworthia glossinidia brevipalpis: arnA (Q8D341)
- Yersinia enterocolitica serotype O:8 / biotype 1B (strain NCTC 13174 / 8081): arnA (A1JPN5)
- Yersinia pestis: arnA (Q8ZDX8)
- Yersinia pestis (strain Pestoides F): arnA (A4TIM4)
- Yersinia pestis bv. Antiqua (strain Angola): arnA (A9R093)
- Yersinia pestis bv. Antiqua (strain Antiqua): arnA (Q1C742)
- Yersinia pestis bv. Antiqua (strain Nepal516): arnA (Q1CIH7)
- Yersinia pseudotuberculosis serotype I (strain IP32953): arnA (Q93PD8)
- Yersinia pseudotuberculosis serotype IB (strain PB1/+): arnA (B2K5L3)
- Yersinia pseudotuberculosis serotype O:1b (strain IP 31758): arnA (A7FHH4)
- Yersinia pseudotuberculosis serotype O:3 (strain YPIII): arnA (B1JJ30)
